Orsellinic acid synthase ArmB (gene ARMB, UniProt A0A284RE13, HMDBP12733); also called OAS, Melledonol synthase, Melleolides biosynthesis cluster protein armB, Non-reducing polyketide synthase ArmB

Organism: Armillaria ostoyae
EC: 2.3.1.-
Specific function: Non-reducing polyketide synthase, part of the gene cluster that mediates the biosynthesis of melleolides, a range of antifungal and phytotoxic polyketide derivatives composed of an orsellinic acid (OA) moiety esterified to various sesquiterpene alcohols (By similarity). The first step in melleolides biosynthesis is performed by the delta(6)-protoilludene synthase PRO1 which catalyzes the cyclization of farnesyl diphosphate to protoilludene (By similarity). The orsellinic acid synthase armB produces OA by condensing acetyl-CoA with 3 malonyl-CoA units in a three-round chain elongation reaction folowed by a C2-C7 ring closure (By similarity). ArmB further catalyzes the trans-esterification of OA to the various sesquiterpene alcohols resulting from the hydroxylation of protoilludene (By similarity). The melleolides cluster also includes 5 cytochrome P450 monooxygenases, 4 NAD(+)-dependent oxidoreductases, one flavin-dependent oxidoreductase, and one O-methyltransferase (By similarity). The cytochrome P450 monooxygenases may be involved in protoilludene hydroxylation to elaborate melleolides with multiple alcohol groups, such as melleolide D, which carries alcohol functionalities at C-4, C-5, C-10, and C-13 (By similarity). The role of the NAD(+)-dependent enzymes remains unknown (By similarity). Numerous melleolides, including arnamial, show 5'-O-methylation of the aromatic moiety which may be catalyzed by the methyltransferase encoded in the cluster (By similarity). The flavin-dependent oxidoreductase might represent the dehydrogenase yielding the aldehyde in position 1 of arnamial and other melleolides (By similarity). Finally, several halogenase localized outside of the cluster (armH1 to armH5), are able to catalyze the transfer of a single chlorine atom to the melleolide backbone, resulting in a 6'-chloromelleolide product (By similarity).
Domains: Acyl_transf_1 (PF00698), ketoacyl-synt (PF00109), Ketoacyl-synt_C (PF02801), PP-binding (PF00550), Thioesterase (PF00975), PS-DH (PF14765), SAT (PF16073)

Associated metabolites
Chlorine atom

Gene Ontology
Biological process: fatty acid biosynthetic process; pathogenesis
Molecular function: 3-oxoacyl-[acyl-carrier-protein] synthase activity; phosphopantetheine binding

References
PMID 29085064, PMID 21376582, PMID 23864890, PMID 26952552, PMID 27592257, PMID 29614282, PMID 31488037, PMID 25746621, PMID 31746694